Peroxisomal trasnport in an organism that the file does not name
Subsystem of OptFlux repository model iCY1106, a genome-scale metabolic model of an organism that the file does not name. It holds 8 reactions and 2 genes.

1. (s)-Malate peroxisomal transport (tr_malpc)
   H+ [peroxisome] + (s)-malate [peroxisome] <-> H+ [cytoplasm] + (s)-malate [cytoplasm]

2. succinate peroxisomal transport (tr_succpc)
   succinate [peroxisome] <-> succinate [cytoplasm]

3. L-Aspartate peroxisomal transport (tr_glucp)
   l-glutamate [peroxisome] -> l-glutamate [cytoplasm]

4. L-Aspartate transporter (tr_aspcp)
   l-aspartate [cytoplasm] -> l-aspartate [peroxisome]

5. 2-oxoglutarate peroxisomal transport (tr_akgcp)
   2-oxoglutarate [cytoplasm] -> 2-oxoglutarate [peroxisome]

6. coenzyme a peroxisomal transport (tr_coapc)
   coenzyme a [cytoplasm] <-> coenzyme a [peroxisome]

7. urate peroxisomal transport (tr_uratepc)
   urate;uric acid [cytoplasm] <-> urate;uric acid [peroxisome]
   Genes: (MA-101-188) or (MA-297-449)

8. xanthine peroxisomal transport (tr_xancp)
   xanthine [cytoplasm] <-> xanthine [peroxisome]

Genes: MA-101-188, MA-297-449